A KEGG ortholog group

[Functional classification]
  KEGG Orthology (KO) > Brite Hierarchies > Protein families: genetic information processing > Ubiquitin system
  Ubiquitin system > Ubiquitin ligases (E3) > Multi subunit type E3 > Cul3 complex > Adoptor and target recognizing subunit (BTB)

This ortholog is kelch-like protein 8.
KEGG ortholog K10446
Symbol: KLHL8

[Genes in model organisms]
  Homo sapiens (human): KLHL8
  Mus musculus (house mouse): Klhl8
  Caenorhabditis elegans (nematode): kel-8
  Rattus norvegicus (rat): Klhl8
  Danio rerio (zebrafish): klhl8

[References]
  Nam S et al. Control of rapsyn stability by the CUL-3-containing E3 ligase complex. J Biol Chem 284:8195-206 (2009) doi:10.1074/jbc.M808230200
